CAPN3 (calpain 3, (p94))
Signalling relations curated in SPIKE. Organism: Homo sapiens.

Member of: Calpains (family)
Upstream: MYC activates (+) CAPN3 by transcription regulation [Sherr 2006, PMID 16915296]
Downstream: CAPN3 inhibits (-) NFKBIA by proteolytic processing [Han 1999, PMID 9873017]
Interacts with: NECAB2 (IP) [PMID 16189514, 16713569]